mt-Ts1 (MGI:MGI:102475)
Organism: Mus musculus
Type: Gene Ontology causal activity model

Annotated activities:
- mt-Ts1 acts causally upstream of or within translational elongation [author statement supported by traceable reference: PMID 7332926]
- mt-Ts1 has triplet codon-amino acid adaptor activity [sequence similarity: PMID 7332926]
Other statements:
- mt-Ts1 (located in mitochondrion) [author statement supported by traceable reference: PMID 7332926]